Pathway figure: Microglia-targeted adjuvants
Paper: Glioblastoma Immunotherapy Adjuvants for Glial Cell Polarization Regulation. Jun Seo Park, et al. Exp Neurobiol. 2025 Dec 31;34(6). PMC12741670, F2
Text mining of the figure suggests these Homo sapiens genes: TLR7, TLR8, TLR9, TBK1, IRF3, TLR4, MYD88, TLR3, IRAK4, IRAK1, TRAF3, TRAF6, NLRP3

Caption: Mechanisms of microglia-targeted adjuvants. Diagram illustrating the molecular events following engagement of various microglial adjuvants. CpG ODNs (TLR9 agonists) are internalized through scavenger receptor A1, undergo endolysosomal processing, and activate MyD88→IRAK4/IRAK1→TRAF6 to induce NF-κB and IRF7 signaling, leading to IL-12p70 production and M1 polarization. Poly-ICLC (TLR3/MDA5 agonist) transmits signals via TRIF, recruiting TBK1 and RIP1 to phosphorylate IRF3 and activate NF-κB, resulting in robust IFN-β and CXCL10 expression. Imidazoquinolines (TLR7/8 agonists) assemble MyD88 myddosomes, driving NF-κB and MAPK activation, culminating in TNF-α and IL-6 secretion. MPLA (TLR4 agonist) favors TRIF over MyD88, triggering TBK1→IRF3-dependent IFN-β production with minimal TNF-α release. cGAMP analogs (STING agonists) bind cytosolic STING, promote TBK1 recruitment, and induce IRF3 activation and IFN-β secretion; STING activation also represses YAP/TAZ to inhibit protumorigenic transcription. QS-21, alum, and chitosan nanofibers activate the NLRP3 inflammasome: QS-21 forms membrane pores to induce K+ efflux, alum causes lysosomal rupture, and chitosan generates mitochondrial ROS, all leading to caspase-1 activation and IL-1β maturation. Quantitative preclinical metrics (e.g., fold changes in cytokine levels, survival curves) accompany each pathway
